Loss of drebrin leads to Impairment, Learning and memory
Key event relationship 3300, AOP-Wiki
Upstream event: Loss of drebrin
Downstream event: Impairment, Learning and memory

Taxa (evidence): Human, rat, mouse (high)
Life stages: During development and at adulthood (high)
Sex: Mixed

Part of:
- Binding of chemicals to ionotropic glutamate receptors leads to impairment of learning and memory via loss of drebrin from dendritic spines of neurons (AOP 475)

Description:
Loss of drebrin disrupts dendritic spine morphology and impairs synaptic plasticity, leading to deficits in learning and memory. Experimental evidence demonstrates that drebrin reduction, achieved either through genetic deletion (up to 80–90%) or antisense knockdown, results in decreased spine density and increased spine length in hippocampal neurons. These structural abnormalities coincide with functional impairments, including reduced hippocampal synaptic plasticity, disrupted regulation of NMDA receptors or associated receptor complexes, and enhanced mGluR5-dependent long-term depression. Animal studies consistently link these molecular and cellular changes to impaired fear learning, spatial memory, and broader cognitive functions.
Implicitly, these findings suggest that drebrin is essential for maintaining proper neuronal circuitry and synaptic integrity, and that its depletion may broadly compromise neuronal network functionality and cognitive processing, even though such broader implications are not explicitly detailed in the original description of key events.

Evidence collection:
Search terms: drebrin, dendreitic spines, cofnitive impairment, learning and memory, Alzheimer's disease model, genetic manipulation.
Cmbination two or three terms if too many references are found.
Search Period: No time restrictions applied.
Data base: Our reference libraliy for drebrin which based on PubMed search.
Used AI assistants :Chat GTP-4.5, Consensus and Elicit

Weight of evidence:
Our researches
Yamazaki R et al. Studies involving manipulation of drebrin expression (antisense knockdown)
Reni Radiology
Kojima
Yasuda
Others
Counts

Quantitative understanding:
Drebrin loss is observed in the early stages of Alzheimer disease, even before the formation of amyloid plaques and neurofibrillary tangles, making it a potential early marker for the disease. Drebrin loss contributes significantly to memory impairment by disrupting synaptic plasticity and structure.
Clinical ocservational study which hightly cited:
Counts, S., He, B., Nadeem, M., Wuu, J., Scheff, S., & Mufson, E. (2012). Hippocampal Drebrin Loss in Mild Cognitive Impairment. Neurodegenerative Diseases, 10, 216 - 219. https://doi.org/10.1159/000333122.
Harigaya, Y., Shoji, M., Shirao, T., & Hirai, S. (1996). Disappearance of actin‐binding protein, drebrin, from hippocampal synapses in alzheimer's disease. Journal of Neuroscience Research, 43. https://doi.org/10.1002/JNR.490430111.